MNXR184528: reaction in the MetaNetX namespace

Reaction: pre-pseudomonine + ACP = N-hydroxyhistamine + a salicylmethyloxazolinyl-[PmsG non-ribosomal peptide synthase]
Not balanced or not checked.

The same reaction in each source database:
- ModelSEED rxn42297: N-hydroxyhistamine + Salicylmethyloxazolinyl-PmsG = ACP + pre-pseudomonine
